An enzyme

## Reaction
* (2E,6E)-farnesyl diphosphate + H2O = (3S,6E)-nerolidol + diphosphate

## Reactions in KEGG
* trans,trans-Farnesyl diphosphate + H2O <=> Nerolidol + Diphosphate (R08374)

## Substrates
* (2E,6E)-farnesyl diphosphate; H2O

## Products
* (3S,6E)-nerolidol; diphosphate

## Pathways
* Sesquiterpenoid and triterpenoid biosynthesis (map00909)

The enzyme described above: (3S,6E)-nerolidol synthase
EC 4.2.3.48
Class: Lyases > Carbon-oxygen lyases > Acting on phosphates
Systematic name: (2E,6E)-farnesyl-diphosphate diphosphate-lyase [(3S,6E)-nerolidol-forming]
Also called: (E)-nerolidol synthase; nerolidol synthase; (3S)-(E)-nerolidol synthase; FaNES1

## Comment
* The enzyme catalyses a step in the formation of (3E)-4,8-dimethylnona-1,3,7-triene, a key signal molecule in induced plant defense mediated by the attraction of enemies of herbivores [2]. Nerolidol is a naturally occurring sesquiterpene found in the essential oils of many types of plants.

## Orthologs
* (3S,6E)-nerolidol synthase (NES1, K14175)

## History
* EC 4.2.3.48 created 2010

## References
* Aharoni A et al. Gain and loss of fruit flavor compounds produced by wild and cultivated strawberry species. Plant Cell 16:3110-31 (2004) PMID:15522848
* Bouwmeester HJ et al. Spider mite-induced (3S)-(E)-nerolidol synthase activity in cucumber and lima bean. The first dedicated step in acyclic C11-homoterpene biosynthesis. Plant Physiol 121:173-80 (1999) PMID:10482672
* Degenhardt J and Gershenzon J. Demonstration and characterization of (E)-nerolidol synthase from maize: a herbivore-inducible terpene synthase participating in (3E)-4,8-dimethyl-1,3,7-nonatriene biosynthesis. Planta 210:815-22 (2000) PMID:10805454
* Arimura G et al. Herbivore-induced terpenoid emission in Medicago truncatula: concerted action of  jasmonate, ethylene and calcium signaling. Planta 227:453-64 (2008) PMID:17924138
